nitrate reduction VIIIb (dissimilatory)

Organism: Escherichia coli K-12 MG1655
Source: EcoCyc 27.1

Reaction steps:
1. an ubiquinone + H+ [in] + NADH [in] => an ubiquinol + NAD+ [in] (EC 1.6.5.9; RXN0-5330; location: inner membrane (sensu Gram-negative Bacteria))
   enzyme: NADH:ubiquinone oxidoreductase, encoded by ndh (b1109); cofactors: FAD, Cu+, Mg2+; Km NADH 34 µM; evidence: experimental, PMID 6784762, 7020757, 793616, 7009604, 6362717, 3122832, 2679883, 10664466, 7025892. Note: Enzyme activity in vitro was generally measured with ubiquinone-1 as the electron acceptor. The physiological electron acceptor is expected to be ubiquinone-8.  The apparent Km for ubiquinone-1 is <5 µM. The enzyme has no detectable activity with NADPH as substrate [PMID 6784762].
2. an ubiquinol + 2 H+ [in] + nitrate [in] => an ubiquinone + 2 H+ [out] + H2O [in] + nitrite [in] (EC 1.7.5.1; RXN0-7124; location: inner membrane (sensu Gram-negative Bacteria))
   enzyme: ubiquinol:nitrate oxidoreductase, encoded by narI (b1227) + narH (b1225) + narG (b1224); evidence: experimental, PMID 195602, 9428711

Genes (4): ndh, narI, narH, narG

Identifier: PWY0-1573
Synonyms: NADH to nitrate reductase electron transfer
Pathway class: Anaerobic Respiration; Electron Transfer; Nitrate Reduction
Evidence: experimental
References: PMID 195602, 9063459

Summary:
In the anaerobic respiratory chain formed by NADH dehydrogenase and nitrate reductase the transfer of electrons from NADH to nitrate is coupled to the generation of a proton-motive force across the cytoplasmic membrane ([PMID 4385809, 5996, 776172] and see [PMID 9230919]).

E. coli K-12 contains two NADH dehydrogenases - NDH-II (shown in this pathway) which does not contribute to the proton gradient and energy conserving NDH-I; both enzymes appear to be involved in anaerobic nitrate respiration [PMID 7565112, 9063459]. Nitrate respiration with NADH is only slightly affected in a strain lacking NDH-I but significantly reduced in a strain lacking NDH-II suggesting that NDH-II is used preferentially in nitrate respiration [PMID 9063459].

E. coli K-12 also contains two energy conserving (H+/e- = 1) nitrate reductases. Expression of nitrate reductase A (NRA) occurs in response to high levels of nitrate in the environment whereas expression of nitrate reductase Z (NRZ) is not dependent on nitrate levels or anaerobiosis ([PMID 10464201] and see [PMID 7747940]).

Quinones are the obligate redox carriers during anaerobic nitrate respiration; the concentration of menaquinone increases in cells grown anaerobically with nitrate while the concentration of ubiquinone decreases (as compared with cells grown aerobically) [PMID 195602]. Nitrate reductase A can use both ubiquinol (shown in this pathway) and menaquinol as electron donors [PMID 2204318, 1444716]. In anaerobic growth with nitrate the major quinone is demethylmenaquinone (DMK) [PMID 2849923]; an E. coli strain containing only demethylmenaquinone is unable to grow with nitrate as terminal reductase [PMID 1444716].
